Postulated model for GRTH negative autocrine molecular mechanism of regulation of androgen synthesis in Leydig cells
Gonadotropin-regulated Testicular RNA Helicase (GRTH/DDX25), a Negative Regulator of Luteinizing/Chorionic Gonadotropin Hormone-induced Steroidogenesis in Leydig Cells. Masato Fukushima, et al. J Biol Chem. 2011 Aug 26;286(34):29932-29940. PMC3191034, F7

Postulated model for GRTH negative autocrine molecular mechanism of regulation of androgen synthesis in Leydig cells. Steps 1–12 indicate the sequence of gonadotropic hormone stimulation of androgen synthesis through PKA-regulated StAR action and GRTH negative regulation (see below). Dotted arrows, multiple steps of cholesterol and steroidogenesis; AcCoA, acetyl-CoA; ?, not determined; bent arrow, transcriptional initiation. After gonadotropin binds to the luteinizing hormone receptor (LHR) at the cell surface of Leydig cells, cAMP-activated PKA type II (step 1) facilitates StAR mRNA tethering, protein synthesis (step 2a), and activation (phosphorylation; step 2b) in the vicinity of mitochondria (). In turn, StAR enhances the transfer of cholesterol to the inner mitochondrial membrane (step 3) to initiate pregnenolone synthesis (step 4) as the rate-limiting step for the consequent androgen production (step 5). Androgen transcriptionally activates GRTH gene expression through binding to the androgen receptor (AR; step 6) (, ). GRTH transport its own RNA message from the nucleus (step 7) to the cytosol to be translated at polysome sites (step 8) (). GRTH further associates with StAR mRNA as a GRTH-StAR mRNA complex (step 9) to enhance StAR message degradation presumably through the small RNA pathway system (step 10). This negative regulatory action of GRTH on the fate of StAR mRNA (step 11) controls androgen homeostasis in the Leydig cell. In the absence of GRTH, increased HMGCR protein levels through a yet-to-be-identified mechanism increase de novo cholesterol synthesis (step 12) as a compensatory reaction to restore the intracellular cholesterol pool. The prolonged StAR mRNA half-life and enhanced protein levels facilitate cholesterol accumulation at the inner mitochondria and the increased androgen production observed in GRTH null mice upon gonadotropin stimulation.

Candidate Homo sapiens genes, from OCR of the figure and alias matching: STAR, HMGCR, AR
